Curated chemical-gene interactions, Comparative Toxicogenomics Database
Organism: Xenopus laevis

The compound results in increased expression of mRNA:
- THIBZ.S (PMID 35164063)

Interactions in context:
- Triiodothyronine promotes the reaction [the compound results in increased expression of THIBZ.S mRNA] (PMID 35164063)

Compound: N-benzoylalanine (MeSH C047207)
